EC 4.2.1.7: altronate dehydratase

Class: Lyases (EC 4.-.-.-) > Carbon-oxygen lyases (EC 4.2.-.-) > Hydro-lyases (EC 4.2.1.-)
Reaction catalysed:
- D-altronate = 2-dehydro-3-deoxy-D-gluconate + H2O
Rhea reactions: D-altronate = 2-dehydro-3-deoxy-D-gluconate + H2O (RHEA:15957)
Cofactors recorded on its proteins: Fe(2+) (2), Mn(2+) (2)
Pathways recorded on its proteins:
- Carbohydrate metabolism; pentose and glucuronate interconversion (2)

Swiss-Prot proteins (2 in 2 organisms):
- Bacillus subtilis (strain 168): uxaA (O34673)
- Escherichia coli (strain K12): uxaA (P42604)
